Text mining of the figure suggests these Homo sapiens genes: PTEN, PDK1, AKT1, MTOR, MYC, RPS6, CAT, LIG4

Caption: Expression differences within the IIS/TOR pathway for the four comparison types. For genes in the IIS/TOR pathway, the expression difference are indicated by color, with color gradations from − 1 or less, to 1 or greater, using PathVisioRPC []. Each gene is broken into four boxes (left to right), with the expression differences for the four comparisons shown (see legend on left). The data in this figure was not filtered by a statistical cut-off. On the bottom, the change in expression for six genes downstream of IIS/TOR is shown, with the citation indicated above the gene (1) [] (2) [] and (3) []. Note that the expression differences are calculated as the difference between mean expression estimates, as ln-RPKM, and differences are equivalent to the ln-fold change
Paper: Perturbation of IIS/TOR signaling alters the landscape of sex-differential gene expression in Drosophila. Rita M. Graze, et al. BMC Genomics. 2018;19:893. PMC6288939, Fig. 6
Pathway figure: Expression differences within the IIS/TOR pathway for the four comparison types
